Ortholog: small nucleolar RNA SNORD70
KEGG ortholog K27215
Symbol: SNORD70

## Genes in model organisms
  Homo sapiens (human): SNORD70B, SNORD70
  Mus musculus (house mouse): Gm26293
  Arabidopsis thaliana (thale cress): AT1G05417
  Rattus norvegicus (rat): Snord70, Snord70b
